Pathway figure: Exploration of hub genes involved in PCOS using biological informatics methods
Paper: Exploration of hub genes involved in PCOS using biological informatics methods. Fei Zhou, et al. Medicine (Baltimore). 2022 Oct 7;101(40):e30905. PMC9542654, F4
Automatic matches of the figure's words to Homo sapiens gene names (unchecked): BCR, CD19, SYK, CP, IRS1, RAC1, PTEN, PDK1, CD37, TSC1, TSC2, RHEB, BAD, RXRA, MDM2, BRCA1, MYC, RBL2, EIF4E
Automatic matches of the figure's words to Mus musculus gene names (unchecked): Bcr, Cd19, Syk, Cp, Irs1, Rac1, Pten, ras, Pdk1, Cd37, ap, Tcl1, Tsc1, Tsc2, tp, tor, Rheb, Bad, Rxra, Mdm2, Brca1, Myc, Rbl2, Eif4e

Caption: PI3K/Akt signaling pathway. Red represents the hub genes we identified in the PI3K/Akt signaling pathway.
